Organism: Homo sapiens

Complexes listed under this subunit:
[this subunit] x8 [PDB; PDB:4jut, PDB:5lum, PDB:5ok9, PDB:5okf, PDB:4jus]
HT_DM_Cluster216: [this subunit], HES5, HES3, HES6, HES7 [Compleat; PMID 22036573]

Subunit: HSPB6